SEPHS1 (Homo sapiens): relations recorded in Comparative Toxicogenomics Database
This database curates links between chemicals and genes. Its gene-to-gene pairs are inferred by rule, often only because both genes are linked to the same chemical, so the cited papers may not show a direct effect.

SEPHS1 has its expression controlled by ESR1 [PMID 20884965]; ESR2 [PMID 20884965]; FGF2 [PMID 37664457].
SEPHS1 is affected by 2,2',4,4'-Tetrabromodiphenyl ether [PMID 31675489]; 2,4,6-tribromophenol [PMID 31675489]; 5-aza-2'-deoxycytidine [PMID 23300844]; Copper [PMID 20971185]; Enterolactone [PMID 19167446]; N(alpha)-methyl-L-tryptophan [PMID 31054353]; Vitamin E [PMID 19244175]; all-trans-retinoic acid [PMID 23724009, 33167477]; benzo[a]pyrene diol epoxide I [PMID 19150397]; bisphenol A [PMID 31601247, 31675489, 37567409]; cisplatin [PMID 21858171, 23300844]; cobalt dichloride [PMID 19320972, 19376846, 24386269]; coumarin [PMID 35688186]; coumestrol [PMID 19167446]; decabromodiphenyl ether [PMID 31675489]; disodium selenite [PMID 18175754]; doxorubicin [PMID 29803840]; entinostat [PMID 27188386]; ethyl methanesulfonate [PMID 23649840]; formaldehyde [PMID 23649840]; fulvestrant [PMID 31601247]; genistein [PMID 20884965]; ivermectin [PMID 32959892]; lead(0) [PMID 28903495]; methyl methanesulfonate [PMID 23649840].
SEPHS1 is affected by ozone [PMID 35430440]; phenethyl isothiocyanate [PMID 26678675]; piroxicam [PMID 21858171]; sodium arsenite [PMID 34032870]; tert-butyl hydroperoxide [PMID 15336504]; trichostatin A [PMID 28542535]; valproic acid [PMID 19101580, 22083351, 23179753, 25979313, 27188386, 28001369 and 1 more]; vorinostat [PMID 22083351].